Type: protein
Organism: Homo sapiens

Curated causal relations that act on it:
- Angiotensin-1 (Angiotensinogen) up-regulates the activity of [this protein] by binding.
  Evidence (PMID 32201502; Homo sapiens): Ang I is subsequently converted into the major RAS effector peptide Ang II or Ang (1–8), through activity of the zinc-dependent protease [this protein], which hydrolyzes two amino acids from the carboxy terminus of Ang I
- CSNK2A1 (Casein kinase II subunit alpha) up-regulates the activity of [this protein] by phosphorylation at Ser1299 (SHGPQFGsEVELRHS).
  Evidence (PMID 12386153; Sus scrofa, endothelial cell): CK2 coprecipitated with [this protein] from endothelial cells, and CK2 phosphorylated both [this protein] and a peptide corresponding to the cytoplasmic tail. Mutation of serine(1270) within the CK2 consensus sequence almost abolished [this protein] phosphorylation. These results indicate that the CK2-mediated phosphorylation of [this protein] regulates its retention in the plasma membrane and may determine plasma [this protein] levels.
- benazepril (chemical) down-regulates the activity of [this protein] by chemical inhibition.
  Evidence (PMID 16407508; Homo sapiens): Angiotensin-converting-enzyme inhibitors provide renal protection in patients with mild-to-moderate renal insufficiency (serum creatinine level, 3.0 mg per deciliter or less). We assessed the efficacy and safety of benazepril in patients without diabetes who had advanced renal insufficiency.
- captopril (chemical) down-regulates the activity of [this protein] by chemical inhibition.
  Evidence (PMID 9187274; in vitro): We analyzed the inhibition of angiotensin I and AcSDKP hydrolysis as well as that of three synthetic [this protein] substrates by wild-type [this protein] and the N and C domains by using a range of specific [this protein] inhibitors. We demonstrate that captopril, lisinopril, and fosinoprilat are potent inhibitors of AcSDKP hydrolysis by wild-type [this protein], with K(i) values in the subnanomolar range.
- enalapril (chemical) down-regulates the activity of [this protein] by chemical inhibition.
  Evidence (PMID 7527095; Rattus norvegicus): The effects of 14-day trandolapril or enalapril treatment of spontaneously hypertensive rats (SHRs) were studied on blood pressure and [this protein] ([this protein]) activity measured ex vivo in various organs. Both [this protein] inhibitors caused dose-dependent decreases in blood pressure and [this protein] activity, trandolapril being 30- and 400- to 1,000-fold more active than enalapril on blood pressure and [this protein] activity, respectively. However, comparison of [this protein] inhibitory activities of the diacid forms of trandolapril and enalapril, i.e., trandolaprilat and enalaprilat, measured in vitro on various tissues, showed that trandolaprilat was only three- to fivefold more active than enalaprilat.
- enalaprilat (anhydrous) (chemical) down-regulates the activity of [this protein] by chemical inhibition.
  Evidence (PMID 7527095; Rattus norvegicus): The effects of 14-day trandolapril or enalapril treatment of spontaneously hypertensive rats (SHRs) were studied on blood pressure and [this protein] ([this protein]) activity measured ex vivo in various organs. Both [this protein] inhibitors caused dose-dependent decreases in blood pressure and [this protein] activity, trandolapril being 30- and 400- to 1,000-fold more active than enalapril on blood pressure and [this protein] activity, respectively.
- fosinoprilat (chemical) down-regulates the activity of [this protein] by chemical inhibition.
  Evidence (PMID 9187274; in vitro): We analyzed the inhibition of angiotensin I and AcSDKP hydrolysis as well as that of three synthetic [this protein] substrates by wild-type [this protein] and the N and C domains by using a range of specific [this protein] inhibitors. We demonstrate that captopril, lisinopril, and fosinoprilat are potent inhibitors of AcSDKP hydrolysis by wild-type [this protein], with K(i) values in the subnanomolar range.
- lisinopril (chemical) down-regulates the activity of [this protein] by chemical inhibition.
  Evidence (PMID 12540854; in vitro): The structure of tACE bound to the potent inhibitor lisinopril shows that the inhibitor binds in a highly ordered (overall B-factor of 15.26 A˚ 2)
  Evidence (PMID 9187274; in vitro): We analyzed the inhibition of angiotensin I and AcSDKP hydrolysis as well as that of three synthetic [this protein] substrates by wild-type [this protein] and the N and C domains by using a range of specific [this protein] inhibitors. We demonstrate that captopril, lisinopril, and fosinoprilat are potent inhibitors of AcSDKP hydrolysis by wild-type [this protein], with K(i) values in the subnanomolar range.
- ramipril (chemical) down-regulates the activity of [this protein] by chemical inhibition.
  Evidence (PMID 6097265; in vitro): 2-[N-[(S)-1-Ethoxycarbonyl-3-phenylpropyl]-L-alanyl] - (1S,3S,5S) -2-azabicyclo [3.3.0] octane-3-carboxylic acid (Hoe 498) is a new, very effective and long lasting, nonsulfhydryl angiotensin I converting enzyme inhibitor.
- trandolapril (chemical) down-regulates the activity of [this protein] by chemical inhibition.
  Evidence (PMID 7527095; Rattus norvegicus): The effects of 14-day trandolapril or enalapril treatment of spontaneously hypertensive rats (SHRs) were studied on blood pressure and [this protein] ([this protein]) activity measured ex vivo in various organs. Both [this protein] inhibitors caused dose-dependent decreases in blood pressure and [this protein] activity, trandolapril being 30- and 400- to 1,000-fold more active than enalapril on blood pressure and [this protein] activity, respectively.

Regulated entity: ACE
Identifier: P12821
Protein name: Angiotensin-converting enzyme